Pathway figure: Intrinsic somatodendritic and presynaptic modulation of action potential (AP) firing and transmitter release in 5-HT neurons
Paper: Modulation of firing and synaptic transmission of serotonergic neurons by intrinsic G protein-coupled receptors and ion channels. Takashi Maejima, et al. Front Integr Neurosci. 2013;7:40. PMC3661940, F1
Possible Homo sapiens genes, matched automatically to the figure's text: GALR3, OPRL1, CCK, GALR2, CX3CR1

Caption: Intrinsic somatodendritic and presynaptic modulation of action potential (AP) firing and transmitter release in 5-HT neurons. (A) AP firing of 5-HT neurons is modulated by GPCRs and ion channels. AP firing is reduced (red arrows) via activation of GPCRs coupling to the Gi/opathway or activation of inhibitory ligand-gated ion channels. Gi/opathway activation can lead to the activation of GIRK channels, inhibition of voltage-gated Ca2+ channels or increase in GABAA receptor currents. In addition, Gq/11 activation can lead to synthesis of endocannabinoids, which inhibit transmitter release onto 5-HT neurons. AP firing is increased (blue arrows) via activation of GPCRs coupling to the Gq/11pathway or activation of excitatory ligand-gated ion channels. Gq/11pathway activation can lead to the activation of non-selective cation channels or inhibition of K+ conductance. In addition, the activation of L-type Ca2+ channels via protein kinase C (PKC) can most likely increase membrane depolarization and transcription. (B) 5-HT release of 5-HT neurons is also modulated by GPCRs and ion channels. 5-HT release is reduced (red arrow) via activation of GPCRs coupling to the Gi/opathway. Gi/opathway activation leads to the inhibition of presynaptic Ca2+ channels, reduction in Ca2+ influx and therefore reduction in transmitter release. 5-HT release is increased (blue arrows) via activation of GPCRs coupling to the Gspathway and via opening of excitatory, ligand-gated ion channels.
